UDP-apiose (cpd01140) in ModelSEED biochemistry

formula C14H20N2O16P2, charge -2, mass 534.0; SMILES O=c1ccn([C@@H]2O[C@H](COP(=O)([O-])OP(=O)([O-])O[C@H]3OC[C@](O)(CO)[C@H]3O)[C@@H](O)[C@H]2O)c(=O)[nH]1; InChIKey SYVORCSTSYHSPN-UXAZDEAISA-L

Synonyms: 5'-O-{[({[(2R,3R,4R)-3,4-dihydroxy-4-(hydroxymethyl)tetrahydrofuran-2-yl]oxy}phosphinato)oxy]phosphinato}uridine; UDP-D-apiose; UDP-alpha-D-apiose; uridine 5'-{3-[3-C-(hydroxymethyl)-alpha-D-erythrofuranosyl] diphosphate}

KEGG C01623; MetaCyc UDP-APIOSE; ChEBI 73883

Formed in:
- H+ + UDPglucuronate <=> CO2 + UDP-apiose (rxn01009, EC 4.1.1.-)
Consumed in:
- UDP-apiose + Cosmetin <=> UDP + Apiin (rxn03120, EC 2.4.2.25)